Non-classical role of vitamin D
Organism: Homo sapiens. WikiPathways WP5133.
Classified as: vitamin D metabolic pathway; vitamin D signaling pathway; diabetes mellitus; COVID-19; hypertension

Vitamin D is known for its participation in various skeletal and non-skeletal muscle homeostasis. In addition to Calcium (Ca²⁺) and phosphorous (P) absorption, its association with CVD, hypertention, cancer, obesity, diabetes and immune system has been reported. It actively participates in the regulation of cardiovascular system through Renin Angiotensin Aldosterone System (RAAS). Renin is secreted by the kidney and it activates the formation of angiotensin II that leads to the decreased production of nitric oxide (NO) and increased endothelial vascular dysfunction (Pérez-Hernández et al., 2016). Vitamin D causes the insulin release, facilitates muscle contraction and glucose uptake by enhancing the activity of glucose transporter 4 (GLUT4) channels in the cells (Berridge, 2017) and reduces the aldosterone . From last few years vitamin D has gained special attention as immunomodulatory agent. The immunologic cells such as B cells, T cells, and antigen presenting cells express vitamin D receptors on their cells as well as are capable of synthesizing vitamin D metabolites especially calcitriol. The beneficial effects of vitamin D are linked with both innate and adaptive immune systems. During vitamin D deficiency an unwanted production of pro-inflammatory cytokines cause atherosclerotic lesions and atherogenesis. These conditions lead to increased vasoconstriction and decreased vasodilation, endothelial dysfunction, and alleviated nitric oxide formation. Furthermore, the expression of angiotensin-converting enzyme 2 (ACE2; responsible for the retrospective production of Ang1-7 form Ang II) is also reduced in vitamin D deficient subjects. Such individuals are more vulnerable to infectious diseases, especially, recent pandemic of COVID-19 (Malek Mahdavi, 2020).

Steps of the pathway:
- 7-Dehydrocholesterol => Cholecalciferol
- Cholecalciferol => 25-hydroxycholecalciferol (catalysed by CYP2R1)
- 25-hydroxycholecalciferol => 1,25-dihydroxycholecalciferol:Vitamin D receptor agonists complex (catalysed by CYP27B1)
- Kidney is linked to REN
- AGT is linked to Liver
- AGT => Angiotensin I (stimulated by REN)
- Angiotensin I is linked to ([Apoptosis], [Fibrosis], [Inflammation])
- Angiotensin I => Angiotensin II (catalysed by ACE)
- Angiotensin II => Angiotensin I (catalysed by ACE2)
- Angiotensin II binds AGTR2
- Angiotensin II binds AGTR1
- AGTR2 => & anti-proliferation (dashed line)
- AGTR1 => Increase in Na, K retention, Increase vasoconstriction ([Cytokines and inflammation], [ROS production]) (dashed line)
- AGTR1 stimulates Aldosterone
- 1,25-dihydroxycholecalciferol -| REN
- S -| ACE2
- 1,25-dihydroxycholecalciferol stimulates ACE2 (PMID 32685191)
- 1,25-dihydroxycholecalciferol is linked to Strong immunity

Gene products (8): AGT, AGTR1, AGTR2, CYP2R1, ACE2, REN, CYP27B1, ACE

Small molecules: Aldosterone, 1,25-dihydroxycholecalciferol, Vitamin D receptor agonists, 25-hydroxycholecalciferol, Angiotensin I, 7-Dehydrocholesterol, Cholecalciferol, Angiotensin II

Linked pathways: Cytokines and inflammation; Vasodilation; ROS production; Apoptosis; Fibrosis; Inflammation
Diagram labels: Skin; UV (295-320 nm); Blood stream; SARS glycoprotein spike; SARS Cov-2 with genome
Notes on components:
- AGT: "Angiotensinogen" originally
- AGTR1: "Type-1 angiotensin II receptor" originally
- AGTR2: "Type-2 angiotensin II receptor" originally
- CYP2R1: "25-hydroxylase" originally
- AGTR1: "Renal Type-1 angiotensin II receptor" originally
- REN: "Renin" originally
- CYP27B1: "1-alpha-hydroxylase" originally
References:
- McLachlan CS (2020) The angiotensin-converting enzyme 2 (ACE2) receptor in the prevention and treatment of COVID-19 are distinctly different paradigms. Clin Hypertens. PMID 32685191